LINC00640 (Homo sapiens): relations recorded in Comparative Toxicogenomics Database

LINC00640 is affected by 4,4'-sulfonyldiphenol [PMID 31601247]; bisphenol A [PMID 31601247]; fulvestrant [PMID 31601247]; rotenone [PMID 29955902].